Camk1d (MGI:MGI:2442190)
GO-CAM causal activity model. Organism: Mus musculus.

Annotated activities:
- Camk1d has calcium/calmodulin-dependent protein kinase activity [sequence orthology: GO_REF:0000008]
- Camk1d acts causally upstream of or within positive regulation of apoptotic process [direct assay: PMID 14980499]
- Camk1d acts causally upstream of or within negative regulation of apoptotic process [direct assay: PMID 14980499]
Other statements:
- Camk1d (located in cytoplasm) [sequence orthology: GO_REF:0000008]